Organism: Homo sapiens

Regulation collected from pathway and interaction resources:
- Binding partners, no direction known: LRRK2 [HINT, IntAct; PMID 24510904, 29513927]

Intercellular roles and location: ecm, intracellular

Target: NDUFAF7
Identifier: Q7L592
Protein name: Protein arginine methyltransferase NDUFAF7, mitochondrial